MNXR196439: reaction in the MetaNetX namespace

Reaction: (1R,6R)-1,4,5,5a,6,9-hexahydrophenazine-1,6-dicarboxylate (MNXM1372572) + H(+) (MNXM1) + O2 (MNXM735438) = CO2 (MNXM13) + (1R,10aS)-1,4,10,10a-tetrahydrophenazine-1-carboxylate (MNXM162325) + H2O2 (MNXM732620)
Mass and charge balanced.

The same reaction in each source database:
- KEGG R11570: (1R,6R)-1,4,5,5a,6,9-Hexahydrophenazine-1,6-dicarboxylate + Oxygen <=> (1R,10aS)-1,4,10,10a-Tetrahydrophenazine-1-carboxylate + Hydrogen peroxide + CO2
- MetaCyc RXN-17689: (1R,6R)-1,4,5,5a,6,9-hexahydrophenazine-1,6-dicarboxylate + dioxygen + H+ => (1R,10aS)-1,4,10,10a-tetrahydrophenazine-1-carboxylate + hydrogen peroxide + CO2
- Rhea 49904: (1R,6R)-1,4,5,5a,6,9-hexahydrophenazine-1,6-dicarboxylate + O2 + H(+) = (1R,10aS)-1,4,10,10a-tetrahydrophenazine-1-carboxylate + H2O2 + CO2
